A compound

[Properties]
Formula: C29H36O17
Exact mass: 656.1953
Mol weight: 656.58

This compound is Hellicoside.
KEGG compound C10466

[Cross-references]
CAS: 132278-04-7
PubChem: 12649
ChEBI: 5646
KNApSAcK: C00002750
J-GLOBAL: J348.344D
